EIF2B1: pathway-derived functional interactions
Reactome functional interaction network. Organism: Homo sapiens.

- EIF2B1 acts on [catalysis, same complex, shared input] EIF2S1, EIF2S2, EIF2S3.
- EIF2B1 acts on and is acted on by [catalysis, same complex, shared input] EIF2B2, EIF2B3, EIF2B4, EIF2B5.